Subunit: ENO1
Organism: Homo sapiens

Complexes listed under this subunit:
1. ENO1 x4 [PDB; PDB:2psn, PDB:3b97]
2. HLA-DRA x2, HLA-DRB1 x2, ENO1 x2 [PDB; PDB:5nig, PDB:5ni9, PDB:8trl, PDB:5jlz, PDB:5lax]
3. HT_SC_Cluster322: ENO4, PRKCG, PRKCB, ENO1, ENO2, ENO3, PRKCA, PRKCH, AKT1, AKT2, PRKCE, PRKCQ, PRKCZ, PRKCD, PKN1, PKN2, PKN3, EDARADD, AKT3 [Compleat]
4. HT_SC_Cluster17: ENO4, GAPDHS, PGK1, GAPDH, ENO1, PGK2, BPGM, ENO2, ACSM4, ENO3, PGAM2, PGAM1, HK1, CFL1, PRDX3, PRDX2, GCK, HK2, HK3, DSTN, EIF5A, FPGS, PRDX1, ACSM2A, PRDX4, HKDC1, EIF5AL1, ACSM6, PGAM4, EDARADD, EIF5A2, ACSS3, ACSS2, ACSS1, HACL1, CFL2 [Compleat]